Drug metabolism in Homo sapiens (part 1 of 4)
Subsystem of Human-GEM, a genome-scale metabolic model of Homo sapiens. It holds 572 reactions and 54 genes.

- 1'-OH-midazolam-glucuronide [extracellular] <=> 1'-OH-midazolam-glucuronide [cytosol]. uptake of 1-OH-midazolam-glucuronide into hepatocytes, no gene assigned. PMID 17498391.
- 1'-OH-midazolam-glucuronide [endoplasmic reticulum] <=> 1'-OH-midazolam-glucuronide [cytosol]. 1HMDGLUCitr, no gene assigned.
- 2 CoA + 2 FAD + 2 H2O + 2 NAD+ + 3'-S-hydroxy-pravastatin-CoA => 2 acetyl-CoA + 2 FADH2 + 2 H+ + 2 NADH + O2 + 3'-S-hydroxy-pravastatin-tetranor-CoA in the mitochondria. enoyl-CoA hydratase (3'-S-hydroxy-pravastatin-CoA) (EC 1.3.99.-, 4.2.1.17, 1.1.1.211, 2.3.1.16), encoded by ACADVL or HADHA or HADHB. PMID 1680649.
- 3'-S-hydroxy-pravastatin-tetranor-CoA [mitochondria] <=> 3'-S-hydroxy-pravastatin-tetranor-CoA [cytosol]. 3HPVSTETCOAitm, no gene assigned.
- 3'-S-hydroxy-pravastatin-tetranor-CoA [peroxisome] <=> 3'-S-hydroxy-pravastatin-tetranor-CoA [cytosol]. 3HPVSTETCOAitx, no gene assigned.
- H2O + 3'-S-hydroxy-pravastatin-tetranor-CoA => CoA + H+ + 3'-S-hydroxy-pravastatin-tetranor in the cytosol. 3HPVSTEThc, no gene assigned.
- ATP [cytosol] + H2O [cytosol] + 3'-S-hydroxy-pravastatin-tetranor [cytosol] => ADP [cytosol] + H+ [cytosol] + Pi [cytosol] + 3'-S-hydroxy-pravastatin-tetranor [extracellular]. efflux of 3-S-hydroxy-pravastatin-tetranor into bile, encoded by ABCC2 or ABCB11 or ABCG2. PMID 16714062, 17177112.
- 3'-S-hydroxy-pravastatin-tetranor [cytosol] <=> 3'-S-hydroxy-pravastatin-tetranor [extracellular]. exit of 3-S-hydroxy-pravastatin-tetranor into hepatic vein, no gene assigned. PMID 1680649, 11192473, 9804052, 16714062, 18563955.
- SAM + 3-hydroxy-acetaminophen => H+ + SAH + 3-methoxy-acetaminophen in the cytosol. formation of 3-methoxy-acetaminophen in hepatocytes, no gene assigned. PMID 6705983, 3936286, 12418493.
- PAPS + SAH + 3-methoxy-acetaminophen => PAP + SAM + sulphate-conjugate-3-methoxy-acetaminophen in the cytosol. sulphation of 3-methoxy-acetaminophen in hepatocytes, no gene assigned. PMID 1026559, 11215692.
- PAP [endoplasmic reticulum] <=> PAP [cytosol]. PAPitr, no gene assigned.
- ATP [cytosol] + H2O [cytosol] + sulphate-conjugate-3-methoxy-acetaminophen [cytosol] => ADP [cytosol] + H+ [cytosol] + Pi [cytosol] + sulphate-conjugate-3-methoxy-acetaminophen [extracellular]. efflux of sulphate-conjugate-3-methoxy-acetaminophen into hepatic vein, no gene assigned. PMID 1026559, 11215692.
- 3-methoxy-acetaminophen [cytosol] <=> 3-methoxy-acetaminophen [endoplasmic reticulum]. 3MEACMPitr, no gene assigned.
- SAH + UDP-glucuronate + 3-methoxy-acetaminophen => SAM + UDP + glucuronide-conjugate of 3-methoxy-acetaminophen in the endoplasmic reticulum. glucuronidation of 3-methoxy-acetaminophen in hepatocytes (EC 2.4.1.17), encoded by UGT1A6 or UGT1A9 or UGT1A1. PMID 1026559, 11215692.
- glucuronide-conjugate of 3-methoxy-acetaminophen [cytosol] <=> glucuronide-conjugate of 3-methoxy-acetaminophen [endoplasmic reticulum]. GLC3MEACPitr, no gene assigned.
- ATP [cytosol] + H2O [cytosol] + 3-hydroxy-acetaminophen [cytosol] => ADP [cytosol] + H+ [cytosol] + Pi [cytosol] + 3-hydroxy-acetaminophen [extracellular]. efflux of 3-OH-acetaminophen into hepatic vein, no gene assigned. PMID 1026559, 11215692.
- H+ + NADPH + O2 + 3-alpha-iso-pravastatin => H2O + NADP+ + 5,6-epoxy-3-alpha-iso-pravastatin in the endoplasmic reticulum. cytochrome P450 (3-alpha-iso-pravastatin to 5,6-epoxy-3-alpha-iso-pravastatin) (EC 1.14.13.-), encoded by CYP3A4. PMID 9929499, 1680649, 9804052, 11192474.
- 5,6-epoxy-3-alpha-iso-pravastatin [endoplasmic reticulum] <=> 5,6-epoxy-3-alpha-iso-pravastatin [cytosol]. 56EPPVSitr, no gene assigned.
- ATP [cytosol] + H2O [cytosol] + 5,6-epoxy-3-alpha-iso-pravastatin [cytosol] => ADP [cytosol] + H+ [cytosol] + Pi [cytosol] + 5,6-epoxy-3-alpha-iso-pravastatin [extracellular]. efflux of 5,6-epoxy-3-alpha-iso-pravastatin into bile, encoded by ABCC2 or ABCB11 or ABCG2. PMID 16714062, 17177112.
- 5,6-epoxy-3-alpha-iso-pravastatin [cytosol] <=> 5,6-epoxy-3-alpha-iso-pravastatin [extracellular]. exit of 5,6-epoxy-3-alpha-iso-pravastatin into hepatic vein, no gene assigned. PMID 1680649, 11192473, 9804052, 16714062, 18563955.
- 5-hydroxy-fluvastatin-glucuronide [cytosol] <=> 5-hydroxy-fluvastatin-glucuronide [extracellular]. excretion of 5-hydroxy-fluvastatin-glucuronide, no gene assigned. PMID 8104114, 11368292.
- H2O + 6'-beta-carboxy-simvastatin-lactone form => H+ + 6'-beta-carboxy-simvastatin-acid form in the cytosol. conversion of 6-beta-carboxy simvastatin lactone to acid form (EC 3.1.1.2), encoded by PON3. PMID 1976071, 9321523.
- ATP [cytosol] + H2O [cytosol] + 6'-beta-carboxy-simvastatin-acid form [cytosol] => ADP [cytosol] + H+ [cytosol] + Pi [cytosol] + 6'-beta-carboxy-simvastatin-acid form [extracellular]. efflux of 6-beta-carboxy-simvastatin-acid form into bile, no gene assigned. PMID 19482594, 16321621, 15497697. ISBN:9780071769396
- 6'-beta-hydroxy-lovastatin lactone form [extracellular] <=> 6'-beta-hydroxy-lovastatin lactone form [cytosol]. uptake of 6-beta-hydroxy-lovastatin by hepatocytes, no gene assigned. PMID 16714062, 19785645.
- H2O + 6'-beta-hydroxy-lovastatin lactone form => H+ + 6'-beta-hydroxy-lovastatin-acid form in the cytosol. conversion of lactone form of 6-beta-hydroxy-lovastatin to acid form (EC 3.1.1.2), encoded by PON3. PMID 7905377.
- 6'-beta-hydroxy-lovastatin-acid form => 3'-hydroxy-iso-delta-4',5'-hydroxy acid form of lovastatin in the cytosol. acid catalyzed rearrangement of 6-beta-hydroxy-lovastatin-acid form, no gene assigned. PMID 7905377.
- ATP [cytosol] + H2O [cytosol] + 3'-hydroxy-iso-delta-4',5'-hydroxy acid form of lovastatin [cytosol] => ADP [cytosol] + H+ [cytosol] + Pi [cytosol] + 3'-hydroxy-iso-delta-4',5'-hydroxy acid form of lovastatin [extracellular]. release of 3-hydroxy-iso-delta-4,5-hydroxy acid form of lovastatin into bile, encoded by ABCB1.
- 6'-beta-hydroxy-lovastatin-acid form [endoplasmic reticulum] <=> 6'-beta-hydroxy-lovastatin-acid form [cytosol]. 6HLVSTACIDitr, no gene assigned.
- 6'-beta-hydroxy-lovastatin lactone form [endoplasmic reticulum] <=> 6'-beta-hydroxy-lovastatin lactone form [cytosol]. 6HLVSTitr, no gene assigned.
- H2O + 6'-beta-hydroxy-methyl-simvastatin-lactone form => H+ + 6'-beta-hydroxy-methyl-simvastatin-acid form in the cytosol. conversion of 6-beta-hydroxy-methyl simvastatin lactone to acid form (EC 3.1.1.2), encoded by PON3. PMID 1976071, 9321523.
- ATP [cytosol] + H2O [cytosol] + 6'-beta-hydroxy-methyl-simvastatin-acid form [cytosol] => ADP [cytosol] + H+ [cytosol] + Pi [cytosol] + 6'-beta-hydroxy-methyl-simvastatin-acid form [extracellular]. efflux of 6-beta-hydroxy-methyl-simvastatin-acid into bile, no gene assigned. PMID 19482594, 16321621, 15497697. ISBN:9780071769396
- 6'-exomethylene-lovastatin lactone form [extracellular] <=> 6'-exomethylene-lovastatin lactone form [cytosol]. uptake of 6-exomethylene-lovastatin by hepatocytes, no gene assigned. PMID 16714062, 19785645.
- H2O + 6'-exomethylene-lovastatin lactone form => H+ + 6'-exomethylene-lovastatin-acid form in the cytosol. conversion of lactone form of 6-exomethylene-lovastatin to acid form (EC 3.1.1.2), encoded by PON3. PMID 9929499, 15772423, 1929403.
- ATP [cytosol] + H2O [cytosol] + 6'-exomethylene-lovastatin-acid form [cytosol] => ADP [cytosol] + H+ [cytosol] + Pi [cytosol] + 6'-exomethylene-lovastatin-acid form [extracellular]. release of 6-exomethylene-lovastatin-acid form into bile, encoded by ABCB1.
- 6'-exomethylene-lovastatin-acid form [endoplasmic reticulum] <=> 6'-exomethylene-lovastatin-acid form [cytosol]. 6MELVACIDitr, no gene assigned.
- 6'-exomethylene-lovastatin lactone form [endoplasmic reticulum] <=> 6'-exomethylene-lovastatin lactone form [cytosol]. 6MELVSTitr, no gene assigned.
- 6-hydroxy-fluvastatin-glucuronide [cytosol] <=> 6-hydroxy-fluvastatin-glucuronide [extracellular]. excretion of 6-hydroxy-fluvastatin-glucuronide, no gene assigned. PMID 8104114, 11368292.
- ATP [cytosol] + H2O [cytosol] + 6-hydroxy-fluvastatin [cytosol] => ADP [cytosol] + H+ [cytosol] + Pi [cytosol] + 6-hydroxy-fluvastatin [extracellular]. efflux of 6-hydroxy-fluvastatin into bile for excretion into faeces, no gene assigned. PMID 16046661, 16026004, 11368292. ISBN:9780071769396
- H+ + NADPH + O2 + 3-alpha-iso-pravastatin => H2O + NADP+ + 7-hydroxy-3-alpha-iso-pravastatin in the endoplasmic reticulum. cytochrome P450 (3-alpha-iso-pravastatin to 7-hydroxy-3-alpha-iso-pravastatin) (EC 1.14.13.-), encoded by CYP3A4. PMID 9929499, 1680649, 9804052, 11192474.
- 7-hydroxy-3-alpha-iso-pravastatin [endoplasmic reticulum] <=> 7-hydroxy-3-alpha-iso-pravastatin [cytosol]. 7HPVSitr, no gene assigned.
- ATP [cytosol] + H2O [cytosol] + 7-hydroxy-3-alpha-iso-pravastatin [cytosol] => ADP [cytosol] + H+ [cytosol] + Pi [cytosol] + 7-hydroxy-3-alpha-iso-pravastatin [extracellular]. efflux of 7-hydroxy-3-alpha-iso-pravastatin into bile, encoded by ABCC2 or ABCB11 or ABCG2. PMID 16714062, 17177112.
- 7-hydroxy-3-alpha-iso-pravastatin [cytosol] <=> 7-hydroxy-3-alpha-iso-pravastatin [extracellular]. exit of 7-hydroxy-3-alpha-iso-pravastatin into hepatic vein, no gene assigned. PMID 1680649, 11192473, 9804052, 16714062, 18563955.
- H+ [extracellular] + allopurinol [extracellular] => H+ [cytosol] + allopurinol [cytosol]. uptake of allopurinol by the enterocytes, no gene assigned. PMID 17655371.
- H2O + O2 + allopurinol => H2O2 + oxypurinol in the cytosol. oxidation of allopurinol to oxypurinol in hepatocytes (EC 1.17.3.2, 1.2.3.1), encoded by AOX1 or XDH. PMID 17655371.
- oxypurinol + udp-ribose => H+ + UDP + oxypurinol-1-riboside in the cytosol. conjugation of oxypurinol to oxypurinol-1-riboside, no gene assigned. PMID 17655371. ISBN:9780748760114
- oxypurinol-1-riboside [cytosol] <=> oxypurinol-1-riboside [extracellular]. release of oxypurinol-1-riboside into hepatic vein, no gene assigned. PMID 17655371.
- oxypurinol + udp-ribose => H+ + UDP + oxypurinol-7-riboside in the cytosol. conjugation of oxypurinol to oxypurinol-7-riboside, no gene assigned. PMID 17655371. ISBN:9780748760114
- oxypurinol-7-riboside [cytosol] <=> oxypurinol-7-riboside [extracellular]. release of oxypurinol-7-riboside into hepatic vein, no gene assigned. PMID 17655371.
- oxypurinol [extracellular] <=> oxypurinol [cytosol]. uptake of oxypurinol by hepatocytes, encoded by SLC22A7. PMID 17655371.
- H+ [cytosol] + oxypurinol [cytosol] <=> H+ [extracellular] + oxypurinol [extracellular]. release of oxypurinol into portal blood, no gene assigned. PMID 17655371.
- allopurinol [extracellular] <=> allopurinol [cytosol]. uptake of allopurinol by the hepatocytes, encoded by SLC22A7. PMID 17655371.
- Na+ [extracellular] + allopurinol [extracellular] => Na+ [cytosol] + allopurinol [cytosol]. uptake of allopurinol by the enterocytes, encoded by SLC28A2. PMID 14625347, 17722647.
- AM1Ac (cyclosporine) [cytosol] <=> AM1Ac (cyclosporine) [extracellular]. efflux of AM1Ac-cyclosporine into hepatic vein, no gene assigned. PMID 1788988, 8361996, 8595701, 3276417. https://link.springer.com/chapter/10.1007/978-1-4419-0840-7_2
- ATP [cytosol] + H2O [cytosol] + AM1c-glucuronide (cyclosporine) [cytosol] => ADP [cytosol] + H+ [cytosol] + Pi [cytosol] + AM1c-glucuronide (cyclosporine) [extracellular]. efflux of AM1c-glucuronide into bile, no gene assigned. PMID 8361996, 8595701, 3276417, 1788988. https://link.springer.com/chapter/10.1007/978-1-4419-0840-7_2
- S-carboxy ibuprofen glucuronide [cytosol] <=> S-carboxy ibuprofen glucuronide [extracellular]. release of S-carboxy ibuprofen glucuronide into hepatic vein, no gene assigned. PMID 9515184.
- H2O + cerivastatin-M31 => H+ + cerivastatin-M23 in the cytosol. hydrolysis of cerivastatin-M31 (lactone) to M23, no gene assigned. PMID 9172950, 11950779, 15801541.
- ATP [cytosol] + H2O [cytosol] + cerivastatin-M23 [cytosol] => ADP [cytosol] + H+ [cytosol] + Pi [cytosol] + cerivastatin-M23 [extracellular]. efflux of cerivastatin-M23 into bile (EC 7.6.2.2), encoded by ABCG2. https://link.springer.com/chapter/10.1007/978-1-4419-0840-7_2
- cerivastatin-M23 [cytosol] <=> cerivastatin-M23 [extracellular]. exit of cerivastatin-M23 into hepatic vein, no gene assigned. PMID 10976657.
- deoxy-fluvastatin-dinor [cytosol] <=> deoxy-fluvastatin-dinor [extracellular]. exit of deoxy-fluvastatin-dinor into hepatic vein for excretion in urine, no gene assigned. PMID 8104114, 11368292.
- ATP [cytosol] + H2O [cytosol] + N-desisopropyl-fluvastatin [cytosol] => ADP [cytosol] + H+ [cytosol] + Pi [cytosol] + N-desisopropyl-fluvastatin [extracellular]. efflux of N-desisopropyl-fluvastatin into bile for excretion into faeces, no gene assigned. PMID 16046661, 16026004, 11368292. ISBN:9780071769396
- ATP [cytosol] + H2O [cytosol] + 31-O-Desmethyl,19-Hydroxy,37, 39-Epoxy-tacrolimus [cytosol] => ADP [cytosol] + H+ [cytosol] + Pi [cytosol] + 31-O-Desmethyl,19-Hydroxy,37, 39-Epoxy-tacrolimus [extracellular]. efflux of 31-O-Desmethyl,19-Hydroxy,37, 39-Epoxy-tacrolimus into bile, no gene assigned. PMID 10348790, 17965516, 12190331, 7534100.
- 31-O-Desmethyl,19-Hydroxy,37, 39-Epoxy-tacrolimus [cytosol] => 31-O-Desmethyl,19-Hydroxy,37, 39-Epoxy-tacrolimus [extracellular]. exit of 31-O-Desmethyl,19-Hydroxy,37, 39-Epoxy-tacrolimus into hepatic vein, no gene assigned. PMID 10348790, 17965516, 12190331, 7534100.
- des-isopropyl-dihydro-fluvastatin-tetranor-glucuronide [cytosol] <=> des-isopropyl-dihydro-fluvastatin-tetranor-glucuronide [extracellular]. excretion of des-isopropyl-dihydro-fluvastatin-tetranor-glucuronide, no gene assigned. PMID 8104114, 11368292.
- des-isopropyl-dihydro-fluvastatin-tetranor [cytosol] <=> des-isopropyl-dihydro-fluvastatin-tetranor [extracellular]. excretion of des-isopropyl-dihydro-fluvastatin-tetranor, no gene assigned. PMID 8104114, 11368292.
- ATP [cytosol] + H2O [cytosol] + glucuronide-conjugate of 3-methoxy-acetaminophen [cytosol] => ADP [cytosol] + H+ [cytosol] + Pi [cytosol] + glucuronide-conjugate of 3-methoxy-acetaminophen [extracellular]. efflux of glucuronide-conjugate of 3-methoxy-acetaminophen into hepatic vein, no gene assigned. PMID 1026559, 11215692.
- ATP [cytosol] + H2O [cytosol] + glucuronide-thiomethyl-acetaminophen conjugate [cytosol] => ADP [cytosol] + H+ [cytosol] + Pi [cytosol] + glucuronide-thiomethyl-acetaminophen conjugate [extracellular]. efflux of glucuronide-thiomethyl-acetaminophen conjugate into hepatic vein, no gene assigned. PMID 1026559, 11215692.
- urate [cytosol] + ibuprofen-R [extracellular] <=> urate [extracellular] + ibuprofen-R [cytosol]. uptake of ibuprofen-R into hepatocytes, no gene assigned. PMID 9918568, 21389119, 10462545, 18309312, 12883891.
- urate [cytosol] + ibuprofen-S [extracellular] <=> urate [extracellular] + ibuprofen-S [cytosol]. uptake of ibuprofen-S into hepatocytes, no gene assigned. PMID 9918568, 21389119, 10462545, 18309312, 12883891.
- ATP [cytosol] + H2O [cytosol] + ibuprofen-S [cytosol] => ADP [cytosol] + H+ [cytosol] + Pi [cytosol] + ibuprofen-S [extracellular]. biliary excretion of ibuprofen from hepatocytes, no gene assigned. PMID 20032540.
- ibuprofen-S [extracellular] <=> ibuprofen-S [cytosol]. passive diffusion of ibuprofen_S, no gene assigned. PMID 20726987.
- ibuprofen-S [cytosol] <=> ibuprofen-S [endoplasmic reticulum]. IBUP_Sitr, no gene assigned.
- UDP-glucuronate + ibuprofen-S => UDP + ibuprofen acyl glucuronide in the endoplasmic reticulum. glucuronidation of ibuprofen in hepatocytes (EC 2.4.1.17), encoded by UGT2B7 or UGT1A9 or UGT1A3. PMID 21862693, 11154740, 10836148, 20926620.
- ibuprofen acyl glucuronide [endoplasmic reticulum] <=> ibuprofen acyl glucuronide [cytosol]. IBUPGLUCitr, no gene assigned.
- ibuprofen acyl glucuronide [extracellular] <=> ibuprofen acyl glucuronide [cytosol]. uptake of ibuprofen acyl glucuronide into hepatocytes, no gene assigned.
- ATP [cytosol] + H2O [cytosol] + ibuprofen acyl glucuronide [cytosol] => ADP [cytosol] + H+ [cytosol] + Pi [cytosol] + ibuprofen acyl glucuronide [extracellular]. release of iboprofen acyl glucuronides into the portal blood, no gene assigned. PMID 19889793.
- H+ + NADPH + O2 + ibuprofen-S => 1-hydroxy S-ibuprofen + H2O + NADP+ in the endoplasmic reticulum. oxidation of S-ibuprofen to 1-hydroxy ibuprofen (EC 1.14.13.-), encoded by CYP2C9. PMID 12296989.
- 1-hydroxy S-ibuprofen + UDP-glucuronate => 1-hydroxy S-ibuprofen-glucuronide + UDP in the endoplasmic reticulum. glucuronidation of 1-hydroxy ibuprofen (EC 2.4.1.17), encoded by UGT2B7 or UGT1A9 or UGT1A3. PMID 9515184.
- 1-hydroxy S-ibuprofen-glucuronide [endoplasmic reticulum] <=> 1-hydroxy S-ibuprofen-glucuronide [cytosol]. 1HIBUPGLUitr, no gene assigned.
- 1-hydroxy S-ibuprofen-glucuronide [cytosol] <=> 1-hydroxy S-ibuprofen-glucuronide [extracellular]. release of 1-hydroxy S-ibuprofen-glucuronide into hepatic vein, no gene assigned. PMID 9515184.
- 1-hydroxy S-ibuprofen [endoplasmic reticulum] <=> 1-hydroxy S-ibuprofen [cytosol]. 1HIBUP_Sitr, no gene assigned.
- 1-hydroxy S-ibuprofen [cytosol] <=> 1-hydroxy S-ibuprofen [extracellular]. release of 1-hydroxy-ibuprofen into hepatic vein, no gene assigned. PMID 9515184.
- H+ + NADPH + O2 + ibuprofen-S => H2O + NADP+ + 2-hydroxy-S-ibuprofen in the endoplasmic reticulum. oxidation of S-ibuprofen to 2-hydroxy-ibuprofen in heaptocytes (EC 1.14.13.-, 1.14.14.1), encoded by CYP2C9 or CYP2C8 or CYP3A4 or CYP2C19. PMID 9296349, 12296989, 18787056.
- UDP-glucuronate + 2-hydroxy-S-ibuprofen => UDP + 2-hydroxy S-ibuprofen-glucuronide in the endoplasmic reticulum. glucuronidation of S-2-hydroxy ibuprofen (EC 2.4.1.17), encoded by UGT2B7 or UGT1A9 or UGT1A3. PMID 9515184.
- 2-hydroxy S-ibuprofen-glucuronide [endoplasmic reticulum] <=> 2-hydroxy S-ibuprofen-glucuronide [cytosol]. 2HIBUPGLUC_Sitr, no gene assigned.
- 2-hydroxy S-ibuprofen-glucuronide [cytosol] <=> 2-hydroxy S-ibuprofen-glucuronide [extracellular]. release of 2-hydroxy S-ibuprofen-glucuronide into hepatic vein, no gene assigned. PMID 9515184.
- 2-hydroxy-S-ibuprofen [endoplasmic reticulum] <=> 2-hydroxy-S-ibuprofen [cytosol]. 2HIBUP_Sitr, no gene assigned.
- 2-hydroxy-S-ibuprofen [cytosol] <=> 2-hydroxy-S-ibuprofen [extracellular]. release of S-2-hydroxy-ibuprofen into hepatic vein, no gene assigned. PMID 9515184.
- H+ + NADPH + O2 + ibuprofen-S => H2O + NADP+ + 3-hydroxy S-ibuprofen in the endoplasmic reticulum. oxidation of S-ibuprofen to 3-hydroxy-ibuprofen in heaptocytes (EC 1.14.13.-, 1.14.14.1), encoded by CYP2C9 or CYP2C8 or CYP3A4 or CYP2C19. PMID 9296349, 18787056.
- UDP-glucuronate + 3-hydroxy S-ibuprofen => UDP + 3-hydroxy S-ibuprofen-glucuronide in the endoplasmic reticulum. glucuronidation of S-3-hydroxy ibuprofen (EC 2.4.1.17), encoded by UGT2B7 or UGT1A9 or UGT1A3. PMID 9515184.
- 3-hydroxy S-ibuprofen-glucuronide [endoplasmic reticulum] <=> 3-hydroxy S-ibuprofen-glucuronide [cytosol]. 3HIBUPGLUC_Sitr, no gene assigned.
- 3-hydroxy S-ibuprofen-glucuronide [cytosol] <=> 3-hydroxy S-ibuprofen-glucuronide [extracellular]. release of 3-hydroxy S-ibuprofen-glucuronide into hepatic vein, no gene assigned. PMID 9515184.
- 3-hydroxy S-ibuprofen [endoplasmic reticulum] <=> 3-hydroxy S-ibuprofen [cytosol]. 3HIBUP_Sitr, no gene assigned.
- 3-hydroxy S-ibuprofen [cytosol] <=> 3-hydroxy S-ibuprofen [extracellular]. release of S-3-hydroxy-ibuprofen into hepatic vein, no gene assigned. PMID 9515184.
- O2 + 3-hydroxy S-ibuprofen => H+ + H2O + S-carboxy ibuprofen in the cytosol. oxidation of S-3-hydroxy ibuprofen to S-carboxy ibuprofen (EC 1.14.13.-), encoded by CYP2C9. PMID 9515184, 12296989, 9296349.
- S-carboxy ibuprofen [cytosol] <=> S-carboxy ibuprofen [extracellular]. release of S-carboxy ibuprofen into hepatic vein, no gene assigned. PMID 9515184.
- S-carboxy ibuprofen [cytosol] <=> S-carboxy ibuprofen [endoplasmic reticulum]. CARIBUP_Sitr, no gene assigned.
- UDP-glucuronate + S-carboxy ibuprofen => UDP + S-carboxy ibuprofen glucuronide in the endoplasmic reticulum. glucuronidation of S-carboxy ibuprofen (EC 2.4.1.17), encoded by UGT2B7 or UGT1A9 or UGT1A3. PMID 9515184.
- S-carboxy ibuprofen glucuronide [cytosol] <=> S-carboxy ibuprofen glucuronide [endoplasmic reticulum]. CARIBUPGLU_Sitr, no gene assigned.
- ATP + CoA + ibuprofen-R => AMP + PPi + ibuprofen-CoA-R form in the cytosol. thioesterification of ibuprofen_R in hepatocytes (EC 6.2.1.3), encoded by ACSL1. PMID 10725307, 1859831, 8381432, 18988084.
- ibuprofen-CoA-R form <=> ibuprofen-CoA-S form in the cytosol. chiral conversion of R to S form of iburpofen in hepatocytes (EC 5.1.99.4), encoded by AMACR. PMID 8381432, 19949916.
- H2O + ibuprofen-CoA-S form => CoA + H+ + ibuprofen-S in the cytosol. hydrolysis of ibuprofen-CoA in hepatocytes (EC 3.1.2.2, 3.1.2.27, 3.1.2.-), encoded by ACOT8 or ACOT2 or ACOT11 or ACOT4. PMID 9299485.
- taurine + ibuprofen-CoA-S form => CoA + H+ + taurine conjugate of S-ibuprofen in the cytosol. taurine conjugation of S-ibuprofen, no gene assigned.
- taurine conjugate of S-ibuprofen [cytosol] <=> taurine conjugate of S-ibuprofen [extracellular]. release of taurine conjugate of S-ibuprofen into hepatic vein, no gene assigned. PMID 9515184.
- ibuprofen-R [extracellular] <=> ibuprofen-R [cytosol]. passive diffusion of ibuprofen_R, no gene assigned. PMID 20726987.
- ibuprofen-R [cytosol] <=> ibuprofen-R [endoplasmic reticulum]. IBUP_Ritr, no gene assigned.
- H+ + NADPH + O2 + ibuprofen-R => H2O + NADP+ + 2-hydroxy-R-ibuprofen in the endoplasmic reticulum. oxidation of R-ibuprofen to 2-hydroxy-ibuprofen in heaptocytes (EC 1.14.13.-, 1.14.14.1), encoded by CYP2C9 or CYP2C8 or CYP3A4 or CYP2C19. PMID 9296349, 18787056.
- 2-hydroxy-R-ibuprofen [endoplasmic reticulum] <=> 2-hydroxy-R-ibuprofen [cytosol]. 2HIBUP_Ritr, no gene assigned.
- 2-hydroxy-R-ibuprofen [cytosol] <=> 2-hydroxy-R-ibuprofen [extracellular]. release of R-2-hydroxy-ibuprofen into hepatic vein, no gene assigned. PMID 9515184.
- H+ + NADPH + O2 + ibuprofen-R => H2O + NADP+ + 3-hydroxy R-ibuprofen in the endoplasmic reticulum. oxidation of R-ibuprofen to 3-hydroxy-ibuprofen in heaptocytes (EC 1.14.13.-, 1.14.14.1), encoded by CYP2C9 or CYP2C8 or CYP3A4 or CYP2C19. PMID 9296349, 18787056.
- 3-hydroxy R-ibuprofen [endoplasmic reticulum] <=> 3-hydroxy R-ibuprofen [cytosol]. 3HIBUP_Ritr, no gene assigned.
- 3-hydroxy R-ibuprofen [cytosol] <=> 3-hydroxy R-ibuprofen [extracellular]. release of R-3-hydroxy-ibuprofen into hepatic vein, no gene assigned. PMID 9515184.
- O2 + 3-hydroxy R-ibuprofen => H+ + H2O + R-carboxy ibuprofen in the cytosol. oxidation of R-3-hydroxy ibuprofen to R-carboxy ibuprofen (EC 1.14.13.-), encoded by CYP2C9. PMID 9515184, 12296989, 9296349.
- R-carboxy ibuprofen [cytosol] <=> R-carboxy ibuprofen [extracellular]. release of R-carboxy ibuprofen into hepatic vein, no gene assigned. PMID 9515184.
- Losartan-E3174/ losartan-M6 [extracellular] <=> Losartan-E3174/ losartan-M6 [cytosol]. uptake of Losartan-E3174 into hepatocytes via diffusion, no gene assigned. PMID 16029066.
- chloride [cytosol] + Losartan-E3174/ losartan-M6 [extracellular] <=> chloride [extracellular] + Losartan-E3174/ losartan-M6 [cytosol]. uptake of Losartan-E3174 into hepatocytes, no gene assigned. PMID 12024214.
- chloride [cytosol] + Losartan-N2-glucuronide / Losartan-M7 [extracellular] <=> chloride [extracellular] + Losartan-N2-glucuronide / Losartan-M7 [cytosol]. uptake of Losartan-N2-glucuronide / Losartan-M7 into hepatocytes, no gene assigned. PMID 12024214.
- chloride [cytosol] + Losartan [extracellular] <=> chloride [extracellular] + Losartan [cytosol]. uptake of losartan via antiport into enterocytes, no gene assigned. PMID 12024214.
- chloride [extracellular] + Torasemide-M1 [cytosol] <=> chloride [cytosol] + Torasemide-M1 [extracellular]. efflux of Torasemide-M1 into hepatic vein, no gene assigned. PMID 9474471. https://link.springer.com/chapter/10.1007/978-1-4419-0840-7_2
- chloride [extracellular] + Torasemide-M3 [cytosol] <=> chloride [cytosol] + Torasemide-M3 [extracellular]. efflux of Torasemide-M3 into hepatic vein, no gene assigned. PMID 9474471. https://link.springer.com/chapter/10.1007/978-1-4419-0840-7_2
- chloride [extracellular] + Torasemide-M5 [cytosol] <=> chloride [cytosol] + Torasemide-M5 [extracellular]. efflux of Torasemide-M5 into hepatic vein, no gene assigned. PMID 9474471. https://link.springer.com/chapter/10.1007/978-1-4419-0840-7_2
- chloride [extracellular] + Torasemide [cytosol] <=> chloride [cytosol] + Torasemide [extracellular]. efflux of Torasemide into hepatic vein, no gene assigned. PMID 9474471. https://link.springer.com/chapter/10.1007/978-1-4419-0840-7_2
- HCO3- [cytosol] + Torasemide [extracellular] <=> HCO3- [extracellular] + Torasemide [cytosol]. uptake of torasemide into enterocytes via antiport, no gene assigned. https://link.springer.com/chapter/10.1007/978-1-4419-0840-7_2
- HCO3- [cytosol] + 2-hydroxy-atorvastatin-acid / ortho-hydroxy-atorvastatin acid [extracellular] <=> HCO3- [extracellular] + 2-hydroxy-atorvastatin-acid / ortho-hydroxy-atorvastatin acid [cytosol]. uptake of 2-hydroxy-atorvastatin-acid into hepatocytes, encoded by SLCO1B1 or SLCO2B1. https://link.springer.com/chapter/10.1007/978-1-4419-0840-7_2
- HCO3- [cytosol] + 2-hydroxy-atorvastatin-lactone / ortho-hydroxy-atorvastatin lactone [extracellular] <=> HCO3- [extracellular] + 2-hydroxy-atorvastatin-lactone / ortho-hydroxy-atorvastatin lactone [cytosol]. uptake of 2-hydroxy-atorvastatin-lactone into hepatocytes, encoded by SLCO1B1 or SLCO2B1. https://link.springer.com/chapter/10.1007/978-1-4419-0840-7_2
- HCO3- [cytosol] + 3'-alpha,5'beta-dihydroxy-pravastatin / 3'-alpha5'beta6'beta-trihydroxy pravastatin [extracellular] <=> HCO3- [extracellular] + 3'-alpha,5'beta-dihydroxy-pravastatin / 3'-alpha5'beta6'beta-trihydroxy pravastatin [cytosol]. uptake of 3-alpha-5-beta-dihydroxy pravastatin by hepatocytes, encoded by SLCO1B1 or SLCO2B1. PMID 17177112.
- HCO3- [cytosol] + 3'-S-hydroxy-pravastatin [extracellular] <=> HCO3- [extracellular] + 3'-S-hydroxy-pravastatin [cytosol]. uptake of 3-hydroxy pravastatin by hepatocytes, encoded by SLCO1B1 or SLCO2B1. PMID 17177112.
- HCO3- [cytosol] + 3-alpha-iso-pravastatin [extracellular] <=> HCO3- [extracellular] + 3-alpha-iso-pravastatin [cytosol]. uptake of 3-alpha-iso-pravastatin by hepatocytes, encoded by SLCO1B1 or SLCO2B1. PMID 17177112.
- HCO3- [cytosol] + 4-hydroxy-atorvastatin-acid / para-hydroxy-atorvastatin acid [extracellular] <=> HCO3- [extracellular] + 4-hydroxy-atorvastatin-acid / para-hydroxy-atorvastatin acid [cytosol]. uptake of 4-hydroxy-atorvastatin-acid into hepatocytes, encoded by SLCO1B1 or SLCO2B1. https://link.springer.com/chapter/10.1007/978-1-4419-0840-7_2
- HCO3- [cytosol] + 4-hydroxy-atorvastatin-lactone / para-hydroxy-atorvastatin lactone [extracellular] <=> HCO3- [extracellular] + 4-hydroxy-atorvastatin-lactone / para-hydroxy-atorvastatin lactone [cytosol]. uptake of 4-hydroxy-atorvastatin-lactone into hepatocytes, encoded by SLCO1B1 or SLCO2B1. https://link.springer.com/chapter/10.1007/978-1-4419-0840-7_2
- HCO3- [cytosol] + 6-epipravastatin [extracellular] <=> HCO3- [extracellular] + 6-epipravastatin [cytosol]. uptake of 6-epi-pravastatin by hepatocytes, encoded by SLCO1B1 or SLCO2B1. PMID 17177112.
- HCO3- [cytosol] + atorvastatin-acid [extracellular] <=> HCO3- [extracellular] + atorvastatin-acid [cytosol]. uptake of atorvastatin by enterocytes, encoded by SLCO2B1. https://link.springer.com/chapter/10.1007/978-1-4419-0840-7_2
- HCO3- [cytosol] + atorvastatin-lactone [extracellular] <=> HCO3- [extracellular] + atorvastatin-lactone [cytosol]. uptake of atorvastatin-lactone into hepatocytes, encoded by SLCO1B1 or SLCO2B1. https://link.springer.com/chapter/10.1007/978-1-4419-0840-7_2
- HCO3- [cytosol] + cerivastatin [extracellular] <=> HCO3- [extracellular] + cerivastatin [cytosol]. cerivastatin uptake by hepatocytes, encoded by SLCO1B1. https://link.springer.com/chapter/10.1007/978-1-4419-0840-7_2
- HCO3- [cytosol] + fluvastatin [extracellular] <=> HCO3- [extracellular] + fluvastatin [cytosol]. uptake of fluvastatin by enterocytes, encoded by SLCO2B1. https://link.springer.com/chapter/10.1007/978-1-4419-0840-7_2
- HCO3- [cytosol] + pitavastatin [extracellular] <=> HCO3- [extracellular] + pitavastatin [cytosol]. uptake of pitavastatin by enterocytes, encoded by SLCO1A2 or SLCO2B1. https://link.springer.com/chapter/10.1007/978-1-4419-0840-7_2
- HCO3- [cytosol] + pravastatin [extracellular] <=> HCO3- [extracellular] + pravastatin [cytosol]. uptake of pravastatin by enterocytes, encoded by SLCO2B1. PMID 12724351. https://link.springer.com/chapter/10.1007/978-1-4419-0840-7_2
- HCO3- [cytosol] + rosuvastatin [extracellular] <=> HCO3- [extracellular] + rosuvastatin [cytosol]. uptake of rosuvastatin by enterocytes, encoded by SLCO1A2 or SLCO2B1. https://link.springer.com/chapter/10.1007/978-1-4419-0840-7_2
- HCO3- [cytosol] + simvastatin lactone form [extracellular] <=> HCO3- [extracellular] + simvastatin lactone form [cytosol]. uptake of simvastatin by hepatocytes, encoded by SLCO1B1. PMID 21245207, 19785645, 21942630. https://link.springer.com/chapter/10.1007/978-1-4419-0840-7_2
- ATP [cytosol] + H2O [cytosol] + simvastatin lactone form [cytosol] => ADP [cytosol] + H+ [cytosol] + Pi [cytosol] + simvastatin lactone form [extracellular]. efflux of simvastatin by P-gp from the enterocytes into lumen (EC 7.6.2.2), encoded by ABCB1. PMID 15616150.
- simvastatin lactone form [extracellular] <=> simvastatin lactone form [cytosol]. uptake of simvastatin by enterocytes, no gene assigned. PMID 16714062.
- H2O + simvastatin lactone form => H+ + simvastatin dihydroxy acid form in the cytosol. conversion of simvastatin pro-drug to active form (EC 3.1.1.2), encoded by PON3. PMID 1976071, 9321523, 1971563, 11950779.
- ATP [cytosol] + H2O [cytosol] + simvastatin dihydroxy acid form [cytosol] => ADP [cytosol] + H+ [cytosol] + Pi [cytosol] + simvastatin dihydroxy acid form [extracellular]. efflux of simvastatin dihydroxy acid form into bile, encoded by ABCB1. PMID 19482594, 16321621, 15497697. ISBN:9780071769396